MNXR106049: Resistance-Nodulation-Cell Division (RND)

Reaction: hydrogencarbonate (MNXM1094693) [side 1] + 2,4-dinitrophenyl-S-glutathione (MNXM1101886) [side 1] + cholate (MNXM1371683) [side 2] = hydrogencarbonate (MNXM1094693) [side 2] + 2,4-dinitrophenyl-S-glutathione (MNXM1101886) [side 2] + cholate (MNXM1371683) [side 1]
Mass and charge balanced. Transport between compartments.
EC numbers: 2.A.60.1.14

The same reaction in each source database:
- BiGG r2152 (Resistance-Nodulation-Cell Division (RND)): Bicarbonate [extracellular] + Cholate c [cytosol] + S-glutathionyl-2-4-dinitrobenzene [extracellular] = Bicarbonate [cytosol] + Cholate c [extracellular] + S-glutathionyl-2-4-dinitrobenzene [cytosol]
- VMH r2152: Bicarbonate [cytosol] + Cholate [extracellular] + 1-(S-Glutathionyl)-2,4-Dinitrobenzene [cytosol] => Bicarbonate [extracellular] + Cholate [cytosol] + 1-(S-Glutathionyl)-2,4-Dinitrobenzene [extracellular]
